Organism: Homo sapiens
Source: HTRIdb
Content: experimentally verified transcription factor binding to human genes, grouped by technique and paper

Chromatin Immunoprecipitation, PMID 19340300 (1):
CDKN2A

Transcription factor: DMRTA1 (DMRT like family A1)
